Fragmentation pathway of vescalagin in negative ion mode ESI‐MS
Mass Spectrometry‐Based Applications in Tannin Analytics: From Qualitative and Quantitative Analyses to Biological Activity. Marica T. Engström, et al. Mass Spectrom Rev. 2025 Nov 27;45(1). PMC12706721, F11

Fragmentation pathway of vescalagin in negative ion mode ESI‐MS. The unstable intermediate ions are marked with brackets. Structures shown are neutral molecules; the m/z values below correspond to the detected ions
